A pathway in Bos taurus.

How the pathway is wired:
- (GNRH2, GNRH1) -> GNRHR
- GNRHR -> Gs (GNAS)
- GNRHR => (GNAQ, GNA11)
- Gs (GNAS) -> (ADCY2, ADCY7, ADCY1, ADCY3, ADCY8, ADCY9, ADCY5, ADCY4, ADCY6)
- (ADCY2, ADCY7, ADCY1, ADCY3, ADCY8, ADCY9, ADCY5, ADCY4, ADCY6) -> cAMP
- cAMP binds (PRKACA, PRKX (LOC505773), PRKACB)
- (PRKACA, PRKX (LOC505773), PRKACB) -> CREB (ATF4)
- CREB (ATF4) -> DNA
- DNA -> Gonadothropins gene expression & Secration [nucleus]
- (GNAQ, GNA11) -> (PLCB3, PLCB1, PLCB2, PLCB4)
- (PLCB3, PLCB1, PLCB2, PLCB4) -> IP3
- IP3 => (ITPR2, ITPR3, ITPR1)
- (ITPR2, ITPR3, ITPR1) -> Ca+2
- Ca+2 -> (CALML6, CALM3, CALM, CALM1, CALM2, CALML5)
- Ca+2 -> PKC
- (CALML6, CALM3, CALM, CALM1, CALM2, CALML5) -> (CAMK2A, CAMK2D, CAMK2B, CAMK2G)
- (CAMK2A, CAMK2D, CAMK2B, CAMK2G) -> Gonadothropins gene expression & Secration [nucleus] (dashed line)
- PKC -> (MAP3K3, MAP3K4, MAP3K1, MAP3K2) (dashed line)
- PKC -> BMK (MAPK7) (dashed line)
- PKC -> (PLA2G4E, PLA2G4B, PLA2G4F, PLA2G4A, PLA2G4D) (dashed line)
- PKC -> (CACNA1S, CACNA1D, CACNA1C, CACNA1F)
- PKC -> (MT1, MMP2) (dashed line)
- PKC -> (PLD1 (PLD2), PLD2 (PLD1)) (dashed line)
- PKC -> SRC (dashed line)
- PKC -> Pyk2 (PTK2B) (dashed line)
- PKC -> RAF1
- (MAP3K3, MAP3K4, MAP3K1, MAP3K2) -> (MAP2K6, MAP2K3)
- (MAP2K6, MAP2K3) -> (MAPK14, MAPK11, MAPK12, MAPK13)
- (MAPK14, MAPK11, MAPK12, MAPK13) -> Gonadothropins gene expression & Secration [nucleus] (dashed line)
- (PLA2G4E, PLA2G4B, PLA2G4F, PLA2G4A, PLA2G4D) -> (PA,PE, AA)
- (PA,PE, AA) -> Gonadothropins gene expression & Secration (LH-β (LOC786429), α-GSU (CGA), FSH-β (FSHB)) (dashed line)
- (CACNA1S, CACNA1D, CACNA1C, CACNA1F) -> PKC
- (MT1, MMP2) -> HB-EGF (HBEGF)
- HB-EGF (HBEGF) -> EGFR
- EGFR -> Grb2
- Grb2 -> (SOS2, SOS1)
- (SOS2, SOS1) => (NRAS, HRAS, KRAS)
- (NRAS, HRAS, KRAS) => RAF1
- RAF1 -> (MAP2K2, MAP2K1)
- (MAP2K2, MAP2K1) -> (MAPK1, MAPK3)
- (MAPK1, MAPK3) -> ELK1
- ELK1 -> DNA
- DNA -> Gonadothropins gene expression & Secration (LH-β (LOC786429), α-GSU (CGA), FSH-β (FSHB))
- (PLD1 (PLD2), PLD2 (PLD1)) -> (PA,PE, AA)
- SRC -> CDC42
- SRC -> EGFR
- CDC42 -> MEKK
- MEKK -> (MAP2K4, MAP2K7)
- (MAP2K4, MAP2K7) -> (MAPK8, MAPK9 (MAPK10), MAPK10 (MAPK9))
- (MAPK8, MAPK9 (MAPK10), MAPK10 (MAPK9)) -> c-JUN
- c-JUN -> DNA
- PLCB4 -> DAG
- DAG -> PKC
- Ca+2 is linked to (CACNA1S, CACNA1D, CACNA1C, CACNA1F)

Also drawn, without a connecting line: LH-β (LHB) [nucleus]

Members (87): ADCY2, ITPR2, GRB2, PLD2, ADCY7, MAP3K3, PLA2G4E, PTK2B, GNRH2, CALML6, PLCB3, MAPK1, MAP2K4, GNAS, GNAQ, NRAS, ADCY1, ADCY3, CAMK2A, CALM3, HBEGF, PLCB1, MT1, CACNA1S, MAP3K4, CACNA1D, PLCB2, LOC786429, MAP2K2, ADCY8, JUN, MAP3K1, ADCY9, MAP2K6, MAPK14, MAP2K7, PLA2G4B, MAP3K2, MAPK8, PRKACA, CGA, MAPK11, CAMK2D, PLCB4, MAPK10, PLA2G4F, LOC505773, SRC, PLA2G4A, SOS2, GNA11, MAP2K3, PLD1, CALM, ADCY5, HRAS, SOS1, MAPK9, CALM1, EGFR, MAPK12, CDC42, MAPK7, MAP2K1, RAF1, CAMK2B, ELK1, CACNA1C, GNRH1, CACNA1F, CALM2, CALML5, KRAS, MAPK13, ADCY4, GNRHR, FSHB, PRKACB, MAPK3, MMP2, ATF4, PLA2G4D, ITPR3, ADCY6, CAMK2G, ITPR1, LHB

Compounds: DAG, PA,PE, DNA, cAMP, Ca+2, AA, IP3

This is the pathway: Gonadotropin-releasing hormone (GnRH) signaling
Organism: Bos taurus. WikiPathways WP2901.
Classified as: gonadotropin releasing neuron; signaling pathway

Gonadotropin-releasing hormones (GnRH) are the key factors stimulating gonadotropin release from the pituitary. GnRHs are decapeptides that act via G-protein coupled receptors (gonadotropin-releasing hormone receptors, GnRH-R). To date, several molecular forms of GnRH and GnRH-R have been identified in vertebrates. In most species, two forms of GnRH are present. one that is hypophysiotropic, stimulating gonadotropin release from the pituitary, and one that plays a neuromodulatory role in the central nervous system. The pituitary gonadotropins are heterodimeric glycoprotein-hormones consisting of a non-covalently linked common glycoprotein-hormone α-subunit and a specific β-subunit (FSHβ or LHβ) conferring their biological activity(2)

Linked pathways: MAPK Signaling Pathway; Cytokine-cytokine receptor interaction pathway; Neuroactive ligand-receptor interactionPathway; Calcium signaling pathway
References:
- Widmann P et al. (2013) A systems biology approach using metabolomic data reveals genes and pathways interacting to modulate divergent growth in cattle. BMC Genomics. PMID 24246134
- Kim HH (2007) Regulation of gonadotropin-releasing hormone gene expression. Semin Reprod Med. PMID 17710727